Ortholog: transcription factor Ces-2
KEGG ortholog K27348
Symbol: CES-2

Functional classification:
- KEGG Orthology (KO) > Brite Hierarchies > Protein families: genetic information processing > Transcription factors
- Transcription factors > Eukaryotic type > Basic leucine zipper (bZIP) > ZIP only

Genes in model organisms:
- Caenorhabditis elegans (nematode): ces-2

References:
- Metzstein MM et al. Transcriptional regulator of programmed cell death encoded by Caenorhabditis elegans gene ces-2. Nature 382:545-7 (1996) PMID:8700229
